Increased, estradiol (E2) production in ovaries leads to Plasma estradiol, increased
Key event relationship 3717, AOP-Wiki
Upstream event: Increased, estradiol (E2) production in ovaries
Downstream event: Plasma estradiol, increased

Taxa (evidence): mammals (moderate)
Life stages: Adult, reproductively mature (moderate), Juvenile (moderate)
Sex: Female (high)

Part of:
- Activation, estrogen receptor alpha leads to persistent vaginal cornification via increased kisspeptin release (AOP 623)
- Activation, estrogen receptor alpha leads to increased uterine weight via earlier proliferation of cells of the uterine lining (AOP 637)
- Activation, estrogen receptor alpha leads to precocious puberty via increased kisspeptin release (AOP 639)
- Activation, estrogen receptor alpha leads to decreased fertility via prolonged estrus cycle (AOP 640)

Description:
Production of estradiol (E2) by the ovaries has been well-established by the two-cell, two gonadotropin model of steroid biosynthesis (for review see Drummond 2006; Kimura et al. 2007; Palermo 2007; Beevors et al. 2024). Luteinizing hormone stimulates steroid production in theca cells, with follicle-stimulating hormone stimulates steroid production in granulosa cells.
Estradiol is a key signalling hormone, with increased production of estradiol in the ovary leading to increased secretion of estradiol into plasma.
Table 1: List of steroid synthesis enzymes with identifier of enzyme (Uniprot, 2025).
Enzyme | Identifier
Steroidogenic acute regulatory protein, mitochondrial (STAR) |
Cholesterol side-chain cleavage enzyme, mitochondrial (CYP11A) | EC:1.14.15.6
3 beta-hydroxysteroid dehydrogenase (3B-HSD) | EC:1.1.1.145
Steroid 17-alpha-hydroxylase (CYP17A1) | EC:1.14.14.19
17-beta-hydroxysteroid dehydrogenase (17B-HSD) | EC:1.1.1.105
Aromatase (CYP19A1) | EC:1.14.14.14
3-oxo-5-alpha-steroid 4-dehydrogenase 2 (SRD5A2) | EC:1.3.1.22

Evidence collection:
This Key Event Relationship was part of an Environmental Protection Agency effort to develop AOPs that establish scientifically supported causal linkages between alternative endpoints measured using new approach methodologies (NAMs) and guideline apical endpoints measured in Tier 1 and Tier 2 test guidelines (U.S. EPA, 2025) employed by the Endocrine Disruptor Screening Program (EDSP). A series of key events that represent significant, measurable, milestones connecting molecular initiation to apical endpoints indicative of adversity were identified based on scientific review articles and empirical studies. Additionally, scientific evidence supporting the causal relationships between each pair of key events was assembled and evaluated. The present effort focused primarily on empirical studies with laboratory rodents and other mammals.
Empirical studies are focused on increased estradiol production in ovaries and resulting increased plasma estradiol, in support of development of AOP 623.
Authors of KER 3717 did a further evaluation of published peer-reviewed literature to provide additional evidence in support of the key event relationship. The literature used to support this KER began with the test guidelines and followed to primary, secondary, and/or tertiary works concerning the relevant underlying biology. In addition, search engines were used to target journal articles with term ‘Estradiol’ to locate representative empirical studies that support the key event relationship.
Following initial human effort in AOP development, artificial Intelligence (AI)-assisted literature search and synthesis, using EPA-AI GPT5, was used to identify additional literature, and draft Uncertainties and Inconsistencies content of this KER page. Additionally, EPA-AI GPT5 was also used to check for additional text improvement in other sections. All content generated through this process were reviewed and verified by the KER author against literature sources, prior to inclusion.

Biological plausibility:
Increased estradiol production in gonads and resulting increased plasma estradiol have been studied in laboratory mammals by addition of hormones (Sashinda and Johnson 1976) and toxicants with endocrine disrupting properties (Li et al. 2018; Gan et al. 2024). Studies that link increases in steroidogenic enzymes in ovaries to increased estradiol levels in plasma have been useful in establishing plausibility (Li et al. 2018; Gan et al. 2024). Ovaries have been established as the primary source of estradiol in females by the two-cell, two gonadotropin model of steroid biosynthesis (Drummond 2006; Kimura et al. 2007; Palermo 2007; Beevors et al. 2024).

Empirical evidence:
Species | Duration | Dose | Increased E2 production ovaries? | Increased plasma estradiol? | Summary | Citation
Rats (Rattus norvegicus) | 24 hours | 10 ug/L FSH and 1 ug/L LH at 2 hour intervals. | yes | yes | Female rats injected with FSH and LH had increased estradiol production in ovaries leading to increased plasma estradiol. | Sashinda and Johnson (1976)
Rats (Rattus norvegicus) | 3 generations | 1, 5 mg/kg BW Cadmium chloride | yes | yes | Female rats exposed to cadmium chloride had increased estradiol production in ovaries and statistically significant increased levels of steroidogenic enzymes (STAR, CYP11A1, 3B-HSD, CYP19A1) primarily at 5 mg/kg BW leading to statistically significant increased plasma estradiol at 5 mg/kg BW. | Li et al. (2018)
Mice (Mus musculus) | Until post natal day 55 | 30, 300, 3000 ug/kg/d triclosan | yes | yes | Female mice exposed to triclosan increased estradiol production in ovaries by increased statistically significant expression of steroidogenic enzyme genes (STAR at >= 300 ug/kg/d, CYP11A1 at >= 30 ug/kg/d, CYP17A1 at 3000 ug/kg/d, CYP19A1 at >= 300 ug/kg/d) leading to statistically significant increased plasma estradiol at >= 300 ug/kg/d. | Gan et al. (2024)

Uncertainties and inconsistencies:
- Production of estradiol from other organs
- Although estradiol production occurs primarily in ovaries in females, estradiol production does occur in other organs (e.g. adrenal glands, brains, livers, pancreases, kidneys, and fat tissues (Barakat et al. 2016)). Increased plasma estradiol levels includes estradiol production from all sources.
- Multiple factors determine plasma estradiol levels
- Plasma estradiol levels reflect not only estradiol production, but include secretion into the blood stream, binding, transport, uptake, metabolism, and excretion (Ceccarelli et al. 2022). Plasma estradiol levels reflect a balance between increases via production/secretion and decreases from metabolism/excretion.

Taxonomic applicability:
Life Stage: Applies to adult, reproductively mature and juveniles.
Sex: Applies to females as specific to ovaries.
Taxonomic: Primarily studied in humans and laboratory rodents. Plausible for most mammals due to conserved hormone pathways regulating hypothalamus-pituitary-gonadal axis processes. Estradiol production in ovaries widespread among vertebrates, including mammals (Bondesson et al. 2015), birds (Hanlon et al. 2022), fish (Li et al. 2019), reptiles (Cruz-Cano et al. 2023), and amphibians (Bondesson et al. 2015), with corresponding increases in plasma estradiol resulting from release of estradiol from ovaries.

References:
Barakat R, Oakley O, Kim H, Jin J, Ko CJ. 2016. Extra-gonadal sites of estrogen biosynthesis and function. BMB Reports 49(9):488-496.
Beevors LI, Sundar S, Foster PA. 2024. Steroid metabolism and hormonal dynamics in normal and malignant ovaries. Essays in Biochemistry 68(4): 491-507.
Bondesson M, Hao R, Lin CY, Williams C, Gustafsson JA. 2015. Estrogen receptor signaling during vertebrate development. Biochimica et Biophysica Acta 1849(2): 142-151.
Ceccarelli I, Bioletti L, Peparini S, Solomita E, Ricci C, Casini I, Miceli E, Aloisi AM. 2022. Estrogens and phytoestrogens in body functions. Neuroscience and Biobehavioral Reviews 132: 648-663.
Cruz-Cano NB, Sanchez-Rivera UA, Alvarez-Rodriguez C, Cardenas-Leon M, Martinez-Torres M. 2023. Sex steroid receptors in the ovarian follicles of the lizard Sceloporus torquatus. Zygote. 31(4): 386-392.
Drummond AE. 2006. The role of steroids in follicular growth. Reproductive Biology and Endocrinology 4:16.
Gan H, Lan H, Hu Z, Zhu B, Sun L, Jiang Y, Wu L, Liu J, Ding Z, Ye X. 2024. Triclosan induces earlier puberty onset in female mice via interfering with L-type calcium channels and activating Pik3cd. Ecotoxicology and Environmental Safety 269: 115772.
Hanlon C, Ziezold CJ, Bedecarrats GY. 2022. The Diverse Roles of 17β-Estradiol in Non-Gonadal Tissues and Its Consequential Impact on Reproduction in Laying and Broiler Breeder Hens. Frontiers in Physiology 13: 942790.
Kimura S, Matsumoto T, Matsuyama R, Shiina H, Sato T, Takeyama K, Kato S. 2007. Androgen receptor function in folliculogenesis and its clinical implication in premature ovarian failure. Trends in Endocrinology and Metabolism 18(5): 183-189.
Li M, Sun L, Wang D. 2019. Roles of estrogens in fish sexual plasticity and sex differentiation. General and Comparative Endocrinology 277: 9-16.
Li Z, Li T, Leng Y, Chen S, Liu Q, Feng J, Chen H, Huang Y, Zhang Q. 2018. Hormonal changes and folliculogenesis in female offspring of rats exposed to cadmium during gestation and lactation. Environmental Pollution 238: 336-347.
Palermo R. 2007. Differential actions of FSH and LH during folliculogenesis. Reproductive BioMedicine Online 15(3): 326-337.
Sashida T, Johnson DC. 1976. Stimulation of the estrogen synthesizing system of the immature rat ovary by exogenous and endogenous gonadotropins. Steroids 27(4): 469-79.
U.S. Environmental Protection Agency. 2025. EDSP Test Guidelines and Guidance Document. https://www.epa.gov/test-guidelines-pesticides-and-toxic-substances/edsp-test-guidelines-and-guidance-document (retrieved 25 July 2025).
The UniProt Consortium. UniProt: the Universal Protein Knowledgebase in 2025. https://www.uniprot.org/ (retrieved 2 November 2025).
Italics indicate edits from John Frisch February 2026. A full list of updates can be found in the Change Log on the View History page.